Speculated biosynthesis pathways of glycosylated products elongated on a saccharide primer
Saccharide Primers Comprising Xylosyl-Serine Primed Phosphorylated Oligosaccharides Act as Intermediates in Glycosaminoglycan Biosynthesis. Yuya Otsuka, et al. ACS Omega. 2017 Jul 31;2(7):3110-3122. PMC6044892, F8

Speculated biosynthesis pathways of glycosylated products elongated on a saccharide primer. The biosynthesis is initiated with galactosylation on the Xyl. The disaccharide is phosphorylated for GAG-type oligosaccharide biosynthesis. The phosphorylated disaccharide is used as an intermediate of the GAG biosynthetic pathway. Dephosphorylation can occur during both GlcA addition on the phosphorylated trisaccharide and GalNAc addition on the phosphorylated tetrasaccharide. The phosphorylated trisaccharide can be modified by α2-6-linked NeuAc for sialyl GAG synthesis. Without the Xyl phosphorylation, the disaccharide can be capped by α2-3-linked NeuAc. Gal, HexA, and HexNAc residues can be sulfated during the biosynthesis.

Automatic matches of the figure's words to Homo sapiens gene names (unchecked): OA3, CS, GAL
Automatic matches of the figure's words to Mus musculus gene names (unchecked): Cs, hs, Gal
